L-homocysteine biosynthesis in Pseudomonas fluorescens (strain SBW25)

Class: Amino-acid biosynthesis

Sub-pathway: L-homocysteine from S-adenosyl-L-homocysteine
Step 1 of 1: Adenosylhomocysteinase, gene ahcY (PFLU_5720), UniProt C3K3G6, EC 3.13.2.1
  S-adenosyl-L-homocysteine + H2O = L-homocysteine + adenosine [RHEA:21708]
  Cofactors: NAD(+)
  Location: Cytoplasm
  Function: May play a key role in the regulation of the intracellular concentration of adenosylhomocysteine.
  Evidence for the pathway: by sequence model
